The Shisa6 Regulator of Short-term Neuronal Synaptic Plasticity (Shisa) Family (TC 8.A.83)

Transporter Classification Database family. Class 8: Accessory Factors Involved in Transport; subclass 8.A: Auxiliary transport proteins. 9 transport systems.

8.A.83.1.1  Shisa6 of 500 aas and 2 TMSs, one N-terminal and one at position 176 - 195. Interacts with AMPA receptors (TC# 1.A.10) at post synaptic sites and prevents desensitization (Klaassen et al. 2016).
  Example: Shisa6 of Homo sapiens
  Protein: SHISA6 (Q6ZSJ9) - Protein shisa-6 - Homo sapiens (Human) - 2 TMS - Membrane / Single-pass type I membrane protein

8.A.83.1.2  Shisa8 protein of 492 aas and 2 TMSs with a Class II PDZ domain. Regulates short term neuronal synaptic plasticity. Present in the olfactory bulb and cerebellum. Involved in prolongation of deactivation and an increase in desensitization of GluA2 without change in that of GluA1. It slowed recovery from desensitization, enhanced of glutamate potency, and reducted cyclothiazide potency (Kato and Witkin 2018).
  Example: Shisa8 of Homo sapiens
  Protein: SHISA8 (B8ZZ34) - Protein shisa-8 - Homo sapiens (Human) - Membrane / Single-pass type I membrane protein

8.A.83.1.3  Shisa9, or CKAMP44 of 424 aas and 2 TMSs. Regulator of short-term neuronal synaptic plasticity in the dentate gyrus. It associates with AMPA receptors (ionotropic glutamate receptors; TC#1/A/10) in synaptic spines and promotes AMPA receptor desensitization at excitatory synapses. It is found in the dentate gyrus and olfactory bulb. It has a class II PDZ domain and is expressed in a majority of regions of the brain. It slows recovery from desensitization, enhances glutamate potency and reduces cyclothiazide potency and efficacy (Kato and Witkin 2018).
  Example: Shisa9 of Homo sapiens
  Protein: SHISA9 (B4DS77) - Protein shisa-9 - Homo sapiens (Human) - 2 TMS - Cell projection / Single-pass type I membrane protein

8.A.83.1.4  Shisa7 of 538 aas and 2 TMSs. It is a AMPAR modulatory protein affecting channel kinetics of AMPARs, necessary for synaptic hippocampal plasticity and memory recall (Schmitz et al. 2017). Shisa7 controls receptor abundance at synapses and speeds up the channel deactivation kinetics. Shisa7 also potently enhances the action of diazepam, a classic benzodiazepine, on GABAARs. Genetic deletion of Shisa7 selectively impairs GABAergic transmission and diminishes the effects of diazepam in mice. Thus, Shisa7 regulates GABAAR trafficking, function, and pharmacology (Han et al. 2019).
  Example: Shisa7 of Homo sapiens
  Protein: SHISA7 (A6NL88) - Protein shisa-7 - Homo sapiens (Human) - 1 TMS - Cell junction / Single-pass type I membrane protein

8.A.83.1.5  Shesa-1 (Shisa1) of 269 aas and 1 TMS. It is required for head formation during gastrulation. It functions as an inhibitor for the caudalizing signals wnt and fgf, but does not inhibit bmp, activin and nodal signaling in the head formating process. It induces retention of fzd8 in the endoplasmic reticulum and inhibits trafficking of fzd8 to the cell surface (Yamamoto et al. 2005).
  Example: Shisa1 of Xenopus laevis (African clawed frog)
  Protein: shisa1 (A2RV66) - Protein shisa-1 - Xenopus laevis (African clawed frog) - Endoplasmic reticulum

8.A.83.1.6  Shisa-2 (Shisa2) of 288 aas and 2 TMSs, an N-terminal targetting signal, and a central TMS, common to other Shisa proteins. It plays an essential role in the maturation of presomitic mesoderm cells by individual attenuation of both Fgf and Wnt signaling. It inhibits both Wnt and Fgf signaling through the regulation of protein maturation and cell surface transport of their receptors within the endoplasmic reticulum (Nagano et al. 2006).
  Example: Shisa2 of Xenopus laevis (African clawed frog)
  Protein: shisa2 (Q2WFL8) - Protein shisa-2 - Xenopus laevis (African clawed frog) - 3 TMS - Endoplasmic reticulum membrane / Single-pass type I membrane protein

8.A.83.1.7  Scotin (Shisa-5) of 240 aas and 2 TMSs, one N-terminal and one near residue 120. It influences apoptosis/programmed cell death which depends on transport proteins as well as protein transport from the ER to the golgi (Kim et al. 2023).
  Example: Eukaryota Metazoa, Chordata Scotin of Homo sapiens
  Protein: SHISA5 (Q8N114) - Protein shisa-5 - Homo sapiens (Human) - 1 TMS - Endoplasmic reticulum membrane / Single-pass type I membrane protein

8.A.83.1.8  Protein shisa-5-like isoform X2 of 341 aas and 2 TMSs at residues 100 and 190.
  Example: Eukaryota Metazoa, Chordata Shisa-5 of Misgurnus anguillicaudatus
  Protein: XP_055072748.1 - protein shisa-5-like isoform X2 - Misgurnus anguillicaudatus - 3 TMS

8.A.83.1.9  Shisa-5-like protein of 279 aas and 2 TMSs, one N-terminal and one at about residue 150.
  Example: Eukaryota Metazoa, Chordata Shisa-5 of Kryptolebias marmoratus
  Protein: XP_017264102.1 - protein shisa-5-like - Kryptolebias marmoratus - 2 TMS